C3 mutation
KEGG variant 718v1, Homo sapiens
Type: Loss of function
Gene: C3  complement C3

Variations
mutations; OmimVar: 120700

Networks
Complement cascade (nt06513)

Diseases
Classic complement pathway component defects (H00102)
Age-related macular degeneration (H00821)
Atypical hemolytic uremic syndrome (H01434)

References
Botto M et al. Molecular basis of polymorphisms of human complement component C3. J Exp Med 172:1011-7 (1990) PMID:1976733
Park DH et al. The Challenges and Promise of Complement Therapeutics for Ocular Diseases. Front Immunol 10:1007 (2019) doi:10.3389/fimmu.2019.01007
Avila Bernabeu AI et al. Atypical Hemolytic Uremic Syndrome: New Challenges in the Complement Blockage Era. Nephron 144:537-549 (2020) doi:10.1159/000508920
